Reaction: AH2 (MNXM1102421) + 4-methoxybenzoate (MNXM3183) + O2 (MNXM735438) = formaldehyde (MNXM1364673) + 4-hydroxybenzoate (MNXM164) + A (MNXM35) + H2O (WATER)
Not balanced or not checked.
Compounds:
- AH2 (MNXM1102421; seedM:cpd11610)
- 4-methoxybenzoate (MNXM3183; chebi:16639), C8H7O3, charge -1, SMILES COC1=CC=C(C(=O)[O-])C=C1
- O2 (MNXM735438; chebi:15379), O2, charge 0, SMILES O=O
- formaldehyde (MNXM1364673; chebi:16842), CH2O, charge 0, SMILES [H]C([H])=O
- 4-hydroxybenzoate (MNXM164; chebi:17879), C7H5O3, charge -1, SMILES O=C([O-])C1=CC=C(O)C=C1
- A (MNXM35; chebi:13193), H4*, charge 0, SMILES [H][*]([H])([H])[H]
- H2O (WATER; mnx:WATER), H2O, charge 0, SMILES [H]O[H]

The same reaction in each source database:
- ModelSEED: O2 + 4-Anisic acid + AH2 = H2O + Formaldehyde + 4-Hydroxybenzoate + A

Names: 4-Methoxybenzoate,hydrogen-donor:oxygen oxidoreductase (O-demethylating); (O-demethylating); 4-Methoxybenzoate,hydrogen-donor:oxygen oxidoreductase; R01306; 4-methoxybenzoate monooxygenase (O-demethylating)
EC numbers: 1.14.99.15 (4-methoxybenzoate monooxygenase (O-demethylating))
Source identifiers: ModelSEED rxn05960
MetaNetX MNXR189419
